Ortholog: phenylacetic acid degradation operon negative regulatory protein
KEGG ortholog K02616
Symbol: paaX

Functional classification:
* KEGG Orthology (KO) > Brite Hierarchies > Protein families: genetic information processing > Transcription factors
* Transcription factors > Prokaryotic type > Other transcription factors > Others

Genes in model organisms:
* Escherichia coli K-12 MG1655: paaX
* Mycobacterium tuberculosis H37Rv: Rv0674

Cross-references:
* COG: COG3327

References:
* Ferrandez A et al. Catabolism of phenylacetic acid in Escherichia coli. Characterization of a new aerobic hybrid pathway. J Biol Chem 273:25974-86 (1998) PMID:9748275
